Glycerophospholipid Metabolism in Escherichia coli 042 (part 1 of 2)
Subsystem of iEC042_1314, a genome-scale metabolic model of Escherichia coli 042. It holds 246 reactions and 24 genes.

- Dodecanoyl-ACP (n-C12:0ACP) + H+ + Phosphate -> Acyl carrier protein + Dodecanoly-phosphate (n-C12:0) in the cytosol. Acyl-(acyl carrier protein):phosphate acyltransferase (C12:0), encoded by acpP and plsX.
- Dodecanoly-phosphate (n-C12:0) + Glycerol 3-phosphate -> 1-dodecanoyl-sn-glycerol 3-phosphate + H+ + Phosphate in the cytosol. Acyl-phosphate:glycerol-3-phosphate acyltransferase (C12:0), encoded by EC042_3353.
- 1-dodecanoyl-sn-glycerol 3-phosphate + Dodecanoyl-ACP (n-C12:0ACP) -> Acyl carrier protein + 1,2-didodecanoyl-sn-glycerol 3-phosphate in the cytosol. 1-tetradecanoyl-sn-glycerol 3-phosphate O-acyltransferase (n-C12:0) (EC 2.3.1.51), encoded by plsC.
- CTP + H+ + 1,2-didodecanoyl-sn-glycerol 3-phosphate -> CDP-1,2-didodecanoylglycerol + Diphosphate in the cytosol. CDP-diacylglycerol synthetase (n-C12:0) (EC 2.7.7.41), encoded by cdsA.
- CDP-1,2-didodecanoylglycerol + H2O -> CMP + 2 H+ + 1,2-didodecanoyl-sn-glycerol 3-phosphate in the cytosol. CDP-Diacylglycerol pyrophostatase (n-C12:0) (EC 3.6.1.26), encoded by cdh.
- H2O + 1,2-didodecanoyl-sn-glycerol 3-phosphate -> 1,2-Diacyl-sn-glycerol (didodecanoyl, n-C12:0) + Phosphate in the cytosol. Phosphatidate phosphatase (n-C12:0), encoded by pgpB.
- 1,2-Diacyl-sn-glycerol (didodecanoyl, n-C12:0) + ATP -> ADP + H+ + 1,2-didodecanoyl-sn-glycerol 3-phosphate in the cytosol. Diacylglycerol kinase (n-C12:0), encoded by dgkA.
- CDP-1,2-didodecanoylglycerol + Glycerol 3-phosphate -> CMP + H+ + Phosphatidylglycerophosphate (didodecanoyl, n-C12:0) in the cytosol. Phosphatidylglycerol synthase (n-C12:0) (EC 2.7.8.5), encoded by pgsA.
- H2O + Phosphatidylglycerophosphate (didodecanoyl, n-C12:0) -> Phosphatidylglycerol (didodecanoyl, n-C12:0) + Phosphate in the cytosol. Phosphatidylglycerol phosphate phosphatase (n-C14:0) (EC 3.1.3.27), encoded by pgpB or pgpA.
- 2-Acyl-sn-glycero-3-phosphoethanolamine (n-C12:0) + Phosphatidylglycerol (didodecanoyl, n-C12:0) -> Acyl phosphatidylglycerol (n-C12:0) + Sn-Glycero-3-phosphoethanolamine in the cytosol. Lysophospholipase L2 (acyltransferase, 2-acyl-glycerophosphoethanolamine, n-C12:0), encoded by pldB.
- Sn-Glycero-3-phosphoethanolamine + H2O -> Ethanolamine + Glycerol 3-phosphate + H+ in the cytosol. Glycerophosphodiester phosphodiesterase (Glycerophosphoethanolamine) (EC 3.1.4.46, 3.1.4.2), encoded by ugpQ.
- Glycerol 3-phosphate + Tetradecanoyl-phosphate (n-C14:0) -> 1-tetradecanoyl-sn-glycerol 3-phosphate + H+ + Phosphate in the cytosol. Acyl-phosphate:glycerol-3-phosphate acyltransferase (C14:0), encoded by EC042_3353.
- 1-tetradecanoyl-sn-glycerol 3-phosphate + Myristoyl-ACP (n-C14:0ACP) -> Acyl carrier protein + 1,2-ditetradecanoyl-sn-glycerol 3-phosphate in the cytosol. 1-tetradecanoyl-sn-glycerol 3-phosphate O-acyltransferase (n-C14:0) (EC 2.3.1.51), encoded by plsC.
- CTP + H+ + 1,2-ditetradecanoyl-sn-glycerol 3-phosphate -> CDP-1,2-ditetradecanoylglycerol + Diphosphate in the cytosol. CDP-diacylglycerol synthetase (n-C14:0) (EC 2.7.7.41), encoded by cdsA.
- CDP-1,2-ditetradecanoylglycerol + H2O -> CMP + 2 H+ + 1,2-ditetradecanoyl-sn-glycerol 3-phosphate in the cytosol. CDP-Diacylglycerol pyrophostatase (n-C14:0) (EC 3.6.1.26), encoded by cdh.
- H2O + 1,2-ditetradecanoyl-sn-glycerol 3-phosphate -> 1,2-Diacyl-sn-glycerol (ditetradecanoyl, n-C14:0) + Phosphate in the cytosol. Phosphatidate phosphatase (n-C14:0), encoded by pgpB.
- 1,2-Diacyl-sn-glycerol (ditetradecanoyl, n-C14:0) + ATP -> ADP + H+ + 1,2-ditetradecanoyl-sn-glycerol 3-phosphate in the cytosol. Diacylglycerol kinase (n-C14:0), encoded by dgkA.
- CDP-1,2-ditetradecanoylglycerol + Glycerol 3-phosphate -> CMP + H+ + Phosphatidylglycerophosphate (ditetradecanoyl, n-C14:0) in the cytosol. Phosphatidylglycerol synthase (n-C14:0), encoded by pgsA.
- H2O + Phosphatidylglycerophosphate (ditetradecanoyl, n-C14:0) -> Phosphatidylglycerol (ditetradecanoyl, n-C14:0) + Phosphate in the cytosol. Phosphatidylglycerol phosphate phosphatase (n-C14:0), encoded by pgpB or pgpA.
- 2-Acyl-sn-glycero-3-phosphoethanolamine (n-C14:0) + Phosphatidylglycerol (ditetradecanoyl, n-C14:0) -> Acyl phosphatidylglycerol (n-C14:0) + Sn-Glycero-3-phosphoethanolamine in the cytosol. Lysophospholipase L2 (acyltransferase, 2-acyl-glycerophosphoethanolamine, n-C14:0), encoded by pldB.
- 2-Acyl-sn-glycero-3-phosphoglycerol (n-C14:0) + Phosphatidylglycerol (ditetradecanoyl, n-C14:0) -> Acyl phosphatidylglycerol (n-C14:0) + Glycerophosphoglycerol in the cytosol. Lysophospholipase L2 (acyltransferase, 2-acyl-glycerophosphoglycerol, n-C14:0), encoded by pldB.
- Glycerophosphoglycerol + H2O -> Glycerol 3-phosphate + Glycerol + H+ in the cytosol. Glycerophosphodiester phosphodiesterase (Glycerophosphoglycerol) (EC 3.1.4.46), encoded by ugpQ.
- Glycerol 3-phosphate + Tetradecanoyl-phosphate (n-C14:1) -> 1-tetradec-7-enoyl-sn-glycerol 3-phosphate + H+ + Phosphate in the cytosol. Acyl-phosphate:glycerol-3-phosphate acyltransferase (C14:1), encoded by EC042_3353.
- 1-tetradec-7-enoyl-sn-glycerol 3-phosphate + Cis-tetradec-7-enoyl-[acyl-carrier protein] (n-C14:1) -> Acyl carrier protein + 1,2-ditetradec-7-enoyl-sn-glycerol 3-phosphate in the cytosol. 1-tetradec-7-enoyl-sn-glycerol 3-phosphate O-acyltransferase (n-C14:1) (EC 2.3.1.51), encoded by plsC.
- CTP + H+ + 1,2-ditetradec-7-enoyl-sn-glycerol 3-phosphate -> CDP-1,2-ditetradec-7-enoylglycerol + Diphosphate in the cytosol. CDP-diacylglycerol synthetase (n-C14:1) (EC 2.7.7.41), encoded by cdsA.
- CDP-1,2-ditetradec-7-enoylglycerol + H2O -> CMP + 2 H+ + 1,2-ditetradec-7-enoyl-sn-glycerol 3-phosphate in the cytosol. CDP-Diacylglycerol pyrophostatase (n-C14:1) (EC 3.6.1.26), encoded by cdh.
- H2O + 1,2-ditetradec-7-enoyl-sn-glycerol 3-phosphate -> 1,2-Diacyl-sn-glycerol (ditetradec-7-enoyl, n-C14:1) + Phosphate in the cytosol. Phosphatidate phosphatase (n-C14:1), encoded by pgpB.
- 1,2-Diacyl-sn-glycerol (ditetradec-7-enoyl, n-C14:1) + ATP -> ADP + H+ + 1,2-ditetradec-7-enoyl-sn-glycerol 3-phosphate in the cytosol. Diacylglycerol kinase (n-C14:1), encoded by dgkA.
- CDP-1,2-ditetradec-7-enoylglycerol + Glycerol 3-phosphate -> CMP + H+ + Phosphatidylglycerophosphate (ditetradec-7-enoyl, n-C14:1) in the cytosol. Phosphatidylglycerol synthase (n-C14:1), encoded by pgsA.
- H2O + Phosphatidylglycerophosphate (ditetradec-7-enoyl, n-C14:1) -> Phosphatidylglycerol (ditetradec-7-enoyl, n-C14:1) + Phosphate in the cytosol. Phosphatidylglycerol phosphate phosphatase (n-C14:1), encoded by pgpB or pgpA.
- 2-Acyl-sn-glycero-3-phosphoethanolamine (n-C14:1) + Phosphatidylglycerol (ditetradec-7-enoyl, n-C14:1) -> Acyl phosphatidylglycerol (n-C14:1) + Sn-Glycero-3-phosphoethanolamine in the cytosol. Lysophospholipase L2 (acyltransferase, 2-acyl-glycerophosphoethanolamine, n-C14:1), encoded by pldB.
- 2-Acyl-sn-glycero-3-phosphoglycerol (n-C14:1) + Phosphatidylglycerol (ditetradec-7-enoyl, n-C14:1) -> Acyl phosphatidylglycerol (n-C14:1) + Glycerophosphoglycerol in the cytosol. Lysophospholipase L2 (acyltransferase, 2-acyl-glycerophosphoglycerol, n-C14:1), encoded by pldB.
- CDP-1,2-ditetradec-7-enoylglycerol + L-Serine -> CMP + H+ + Phosphatidylserine (ditetradec-7-enoyl, n-C14:1) in the cytosol. Phosphatidylserine syntase (n-C14:1), encoded by pssA.
- H+ + Phosphatidylserine (ditetradec-7-enoyl, n-C14:1) -> CO2 + Phosphatidylethanolamine (ditetradec-7-enoyl, n-C14:1) in the cytosol. Phosphatidylserine decarboxylase (n-C14:1), encoded by psd.
- Glycerol 3-phosphate + Hexadecanoyl-phosphate (n-C16:0) -> 1-hexadecanoyl-sn-glycerol 3-phosphate + H+ + Phosphate in the cytosol. Acyl-phosphate:glycerol-3-phosphate acyltransferase (C16:0), encoded by EC042_3353.
- 1-hexadecanoyl-sn-glycerol 3-phosphate + Palmitoyl-ACP (n-C16:0ACP) -> Acyl carrier protein + 1,2-dihexadecanoyl-sn-glycerol 3-phosphate in the cytosol. 1-hexadecanoyl-sn-glycerol 3-phosphate O-acyltransferase (n-C16:0) (EC 2.3.1.51), encoded by plsC.
- CTP + H+ + 1,2-dihexadecanoyl-sn-glycerol 3-phosphate -> CDP-1,2-dihexadecanoylglycerol + Diphosphate in the cytosol. CDP-diacylglycerol synthetase (n-C16:0) (EC 2.7.7.41), encoded by cdsA.
- CDP-1,2-dihexadecanoylglycerol + H2O -> CMP + 2 H+ + 1,2-dihexadecanoyl-sn-glycerol 3-phosphate in the cytosol. CDP-Diacylglycerol pyrophostatase (n-C16:0) (EC 3.6.1.26), encoded by cdh.
- H2O + 1,2-dihexadecanoyl-sn-glycerol 3-phosphate -> 1,2-Diacyl-sn-glycerol (dihexadecanoyl, n-C16:0) + Phosphate in the cytosol. Phosphatidate phosphatase (n-C16:0) (EC 3.1.3.4), encoded by pgpB.
- 1,2-Diacyl-sn-glycerol (dihexadecanoyl, n-C16:0) + ATP -> ADP + H+ + 1,2-dihexadecanoyl-sn-glycerol 3-phosphate in the cytosol. Diacylglycerol kinase (n-C16:0) (EC 2.7.1.107), encoded by dgkA.
- CDP-1,2-dihexadecanoylglycerol + Glycerol 3-phosphate -> CMP + H+ + Phosphatidylglycerophosphate (dihexadecanoyl, n-C16:0) in the cytosol. Phosphatidylglycerol synthase (n-C16:0) (EC 2.7.8.5), encoded by pgsA.
- H2O + Phosphatidylglycerophosphate (dihexadecanoyl, n-C16:0) -> Phosphatidylglycerol (dihexadecanoyl, n-C16:0) + Phosphate in the cytosol. Phosphatidylglycerol phosphate phosphatase (n-C16:0) (EC 3.1.3.27), encoded by pgpA or pgpB.
- 2-Acyl-sn-glycero-3-phosphoethanolamine (n-C16:0) + Phosphatidylglycerol (dihexadecanoyl, n-C16:0) -> Acyl phosphatidylglycerol (n-C16:0) + Sn-Glycero-3-phosphoethanolamine in the cytosol. Lysophospholipase L2 (acyltransferase, 2-acyl-glycerophosphoethanolamine, n-C16:0), encoded by pldB.
- 2-Acyl-sn-glycero-3-phosphoglycerol (n-C16:0) + Phosphatidylglycerol (dihexadecanoyl, n-C16:0) -> Acyl phosphatidylglycerol (n-C16:0) + Glycerophosphoglycerol in the cytosol. Lysophospholipase L2 (acyltransferase, 2-acyl-glycerophosphoglycerol, n-C16:0), encoded by pldB.
- CDP-1,2-dihexadecanoylglycerol + L-Serine -> CMP + H+ + Phosphatidylserine (dihexadecanoyl, n-C16:0) in the cytosol. Phosphatidylserine syntase (n-C16:0) (EC 2.7.8.8), encoded by pssA.
- H+ + Phosphatidylserine (dihexadecanoyl, n-C16:0) -> CO2 + Phosphatidylethanolamine (dihexadecanoyl, n-C16:0) in the cytosol. Phosphatidylserine decarboxylase (n-C16:0) (EC 4.1.1.65), encoded by psd.
- Glycerol 3-phosphate + Hexadecanoyl-phosphate (n-C16:1) -> 1-hexadec-9-enoyl-sn-glycerol 3-phosphate + H+ + Phosphate in the cytosol. Acyl-phosphate:glycerol-3-phosphate acyltransferase (C16:1), encoded by EC042_3353.
- 1-hexadec-9-enoyl-sn-glycerol 3-phosphate + Cis-hexadec-9-enoyl-[acyl-carrier protein] (n-C16:1) -> Acyl carrier protein + 1,2-dihexadec-9-enoyl-sn-glycerol 3-phosphate in the cytosol. 1-hexadec-7-enoyl-sn-glycerol 3-phosphate O-acyltransferase (n-C16:1) (EC 2.3.1.51), encoded by plsC.
- CTP + H+ + 1,2-dihexadec-9-enoyl-sn-glycerol 3-phosphate -> CDP-1,2-dihexadec-9-enoylglycerol + Diphosphate in the cytosol. CDP-diacylglycerol synthetase (n-C16:1) (EC 2.7.7.41), encoded by cdsA.
- CDP-1,2-dihexadec-9-enoylglycerol + H2O -> CMP + 2 H+ + 1,2-dihexadec-9-enoyl-sn-glycerol 3-phosphate in the cytosol. CDP-Diacylglycerol pyrophostatase (n-C16:1) (EC 3.6.1.26), encoded by cdh.
- H2O + 1,2-dihexadec-9-enoyl-sn-glycerol 3-phosphate -> 1,2-Diacyl-sn-glycerol (dihexadec-9-enoyl, n-C16:1) + Phosphate in the cytosol. Phosphatidate phosphatase (n-C16:1), encoded by pgpB.
- 1,2-Diacyl-sn-glycerol (dihexadec-9-enoyl, n-C16:1) + ATP -> ADP + H+ + 1,2-dihexadec-9-enoyl-sn-glycerol 3-phosphate in the cytosol. Diacylglycerol kinase (n-C16:1), encoded by dgkA.
- CDP-1,2-dihexadec-9-enoylglycerol + Glycerol 3-phosphate -> CMP + H+ + Phosphatidylglycerophosphate (dihexadec-9-enoyl, n-C16:1) in the cytosol. Phosphatidylglycerol synthase (n-C16:1) (EC 2.7.8.5), encoded by pgsA.
- H2O + Phosphatidylglycerophosphate (dihexadec-9-enoyl, n-C16:1) -> Phosphatidylglycerol (dihexadec-9-enoyl, n-C16:1) + Phosphate in the cytosol. Phosphatidylglycerol phosphate phosphatase (n-C16:1) (EC 3.1.3.27), encoded by pgpB or pgpA.
- 2 S-Adenosyl-L-methionine + Phosphatidylglycerol (dihexadec-9-enoyl, n-C16:1) -> 2 S-Adenosyl-L-homocysteine + Cyclopropane phosphatidylglycerol (dihexadec-9,10-cyclo-anoyl, n-C16:0 cyclo) + 2 H+ in the cytosol. Cyclopropane fatty acid synthase (Phosphatidylglycerol, n-C16:0) (EC 2.1.1.79), encoded by cfa.
- 2-Acyl-sn-glycero-3-phosphoethanolamine (n-C16:1) + Phosphatidylglycerol (dihexadec-9-enoyl, n-C16:1) -> Acyl phosphatidylglycerol (n-C16:1) + Sn-Glycero-3-phosphoethanolamine in the cytosol. Lysophospholipase L2 (acyltransferase, 2-acyl-glycerophosphoethanolamine, n-C16:1), encoded by pldB.
- 2-Acyl-sn-glycero-3-phosphoglycerol (n-C16:1) + Phosphatidylglycerol (dihexadec-9-enoyl, n-C16:1) -> Acyl phosphatidylglycerol (n-C16:1) + Glycerophosphoglycerol in the cytosol. Lysophospholipase L2 (acyltransferase, 2-acyl-glycerophosphoglycerol, n-C16:1), encoded by pldB.
- CDP-1,2-dihexadec-9-enoylglycerol + L-Serine -> CMP + H+ + Phosphatidylserine (dihexadec-9-enoyl, n-C16:1) in the cytosol. Phosphatidylserine syntase (n-C16:1) (EC 2.7.8.8), encoded by pssA.
- H+ + Phosphatidylserine (dihexadec-9-enoyl, n-C16:1) -> CO2 + Phosphatidylethanolamine (dihexadec-9enoyl, n-C16:1) in the cytosol. Phosphatidylserine decarboxylase (n-C16:1) (EC 4.1.1.65), encoded by psd.
- 2 S-Adenosyl-L-methionine + Phosphatidylethanolamine (dihexadec-9enoyl, n-C16:1) -> 2 S-Adenosyl-L-homocysteine + Cyclopropane phosphatidylethanolamine (dihexadec-9,10-cyclo-anoyl, n-C16:0 cyclo) + 2 H+ in the cytosol. Cyclopropane fatty acid synthase (Phosphatidylethanolamine, n-C16:0) (EC 2.1.1.79), encoded by cfa.
- Glycerol 3-phosphate + Octadecanoyl-phosphate (n-C18:0) -> 1-octadecanoyl-sn-glycerol 3-phosphate + H+ + Phosphate in the cytosol. Acyl-phosphate:glycerol-3-phosphate acyltransferase (C18:0), encoded by EC042_3353.
- 1-octadecanoyl-sn-glycerol 3-phosphate + Octadecanoyl-ACP (n-C18:0ACP) -> Acyl carrier protein + 1,2-dioctadecanoyl-sn-glycerol 3-phosphate in the cytosol. 1-octadecanoyl-sn-glycerol 3-phosphate O-acyltransferase (n-C18:0) (EC 2.3.1.51), encoded by plsC.
- CTP + H+ + 1,2-dioctadecanoyl-sn-glycerol 3-phosphate -> CDP-1,2-dioctadecanoylglycerol + Diphosphate in the cytosol. CDP-diacylglycerol synthetase (n-C18:0) (EC 2.7.7.41), encoded by cdsA.
- CDP-1,2-dioctadecanoylglycerol + H2O -> CMP + 2 H+ + 1,2-dioctadecanoyl-sn-glycerol 3-phosphate in the cytosol. CDP-Diacylglycerol pyrophostatase (n-C18:0) (EC 3.6.1.26), encoded by cdh.
- H2O + 1,2-dioctadecanoyl-sn-glycerol 3-phosphate -> 1,2-Diacyl-sn-glycerol (dioctadecanoyl, n-C18:0) + Phosphate in the cytosol. Phosphatidate phosphatase (n-C18:0), encoded by pgpB.
- 1,2-Diacyl-sn-glycerol (dioctadecanoyl, n-C18:0) + ATP -> ADP + H+ + 1,2-dioctadecanoyl-sn-glycerol 3-phosphate in the cytosol. Diacylglycerol kinase (n-C18:0), encoded by dgkA.
- CDP-1,2-dioctadecanoylglycerol + Glycerol 3-phosphate -> CMP + H+ + Phosphatidylglycerophosphate (dioctadecanoyl, n-C18:0) in the cytosol. Phosphatidylglycerol synthase (n-C18:0) (EC 2.7.8.5), encoded by pgsA.
- H2O + Phosphatidylglycerophosphate (dioctadecanoyl, n-C18:0) -> Phosphatidylglycerol (dioctadecanoyl, n-C18:0) + Phosphate in the cytosol. Phosphatidylglycerol phosphate phosphatase (n-C18:0) (EC 3.1.3.27), encoded by pgpA or pgpB.
- 2-Acyl-sn-glycero-3-phosphoethanolamine (n-C18:0) + Phosphatidylglycerol (dioctadecanoyl, n-C18:0) -> Acyl phosphatidylglycerol (n-C18:0) + Sn-Glycero-3-phosphoethanolamine in the cytosol. Lysophospholipase L2 (acyltransferase, 2-acyl-glycerophosphoethanolamine, n-C18:0), encoded by pldB.
- 2-Acyl-sn-glycero-3-phosphoglycerol (n-C18:0) + Phosphatidylglycerol (dioctadecanoyl, n-C18:0) -> Acyl phosphatidylglycerol (n-C18:0) + Glycerophosphoglycerol in the cytosol. Lysophospholipase L2 (acyltransferase, 2-acyl-glycerophosphoglycerol, n-C18:0), encoded by pldB.
- CDP-1,2-dioctadecanoylglycerol + L-Serine -> CMP + H+ + Phosphatidylserine (dioctadecanoyl, n-C18:0) in the cytosol. Phosphatidylserine syntase (n-C18:0) (EC 2.7.8.8), encoded by pssA.
- H+ + Phosphatidylserine (dioctadecanoyl, n-C18:0) -> CO2 + Phosphatidylethanolamine (dioctadecanoyl, n-C18:0) in the cytosol. Phosphatidylserine decarboxylase (n-C18:0) (EC 4.1.1.65), encoded by psd.
- Glycerol 3-phosphate + Octadecanoyl-phosphate (n-C18:1) -> 1-octadec-11-enoyl-sn-glycerol 3-phosphate + H+ + Phosphate in the cytosol. Acyl-phosphate:glycerol-3-phosphate acyltransferase (C18:1), encoded by EC042_3353.
- 1-octadec-11-enoyl-sn-glycerol 3-phosphate + Cis-octadec-11-enoyl-[acyl-carrier protein] (n-C18:1) -> Acyl carrier protein + 1,2-dioctadec-11-enoyl-sn-glycerol 3-phosphate in the cytosol. 1-octadec-7-enoyl-sn-glycerol 3-phosphate O-acyltransferase (n-C18:1) (EC 2.3.1.51), encoded by plsC.
- CTP + H+ + 1,2-dioctadec-11-enoyl-sn-glycerol 3-phosphate -> CDP-1,2-dioctadec-11-enoylglycerol + Diphosphate in the cytosol. CDP-diacylglycerol synthetase (n-C18:1) (EC 2.7.7.41), encoded by cdsA.
- CDP-1,2-dioctadec-11-enoylglycerol + H2O -> CMP + 2 H+ + 1,2-dioctadec-11-enoyl-sn-glycerol 3-phosphate in the cytosol. CDP-Diacylglycerol pyrophostatase (n-C18:1) (EC 3.6.1.26), encoded by cdh.
- H2O + 1,2-dioctadec-11-enoyl-sn-glycerol 3-phosphate -> 1,2-Diacyl-sn-glycerol (dioctadec-11-enoyl, n-C18:1) + Phosphate in the cytosol. Phosphatidate phosphatase (n-C18:1), encoded by pgpB.
- 1,2-Diacyl-sn-glycerol (dioctadec-11-enoyl, n-C18:1) + ATP -> ADP + H+ + 1,2-dioctadec-11-enoyl-sn-glycerol 3-phosphate in the cytosol. Diacylglycerol kinase (n-C18:1), encoded by dgkA.
- CDP-1,2-dioctadec-11-enoylglycerol + Glycerol 3-phosphate -> CMP + H+ + Phosphatidylglycerophosphate (dioctadec-11-enoyl, n-C18:1) in the cytosol. Phosphatidylglycerol synthase (n-C18:1) (EC 2.7.8.5), encoded by pgsA.
- H2O + Phosphatidylglycerophosphate (dioctadec-11-enoyl, n-C18:1) -> Phosphatidylglycerol (dioctadec-11-enoyl, n-C18:1) + Phosphate in the cytosol. Phosphatidylglycerol phosphate phosphatase (n-C18:1) (EC 3.1.3.27), encoded by pgpB or pgpA.
- 2 S-Adenosyl-L-methionine + Phosphatidylglycerol (dioctadec-11-enoyl, n-C18:1) -> 2 S-Adenosyl-L-homocysteine + Cyclopropane phosphatidylglycerol (dioctadec-11,12-cyclo-anoyl, n-C18:0 cyclo) + 2 H+ in the cytosol. Cyclopropane fatty acid synthase (Phosphatidylglycerol, n-C18:0) (EC 2.1.1.79), encoded by cfa.
- 2-Acyl-sn-glycero-3-phosphoethanolamine (n-C18:1) + Phosphatidylglycerol (dioctadec-11-enoyl, n-C18:1) -> Acyl phosphatidylglycerol (n-C18:1) + Sn-Glycero-3-phosphoethanolamine in the cytosol. Lysophospholipase L2 (acyltransferase, 2-acyl-glycerophosphoethanolamine, n-C18:1), encoded by pldB.
- 2-Acyl-sn-glycero-3-phosphoglycerol (n-C18:1) + Phosphatidylglycerol (dioctadec-11-enoyl, n-C18:1) -> Acyl phosphatidylglycerol (n-C18:1) + Glycerophosphoglycerol in the cytosol. Lysophospholipase L2 (acyltransferase, 2-acyl-glycerophosphoglycerol, n-C18:1), encoded by pldB.
- CDP-1,2-dioctadec-11-enoylglycerol + L-Serine -> CMP + H+ + Phosphatidylserine (dioctadec-11-enoyl, n-C18:1) in the cytosol. Phosphatidylserine syntase (n-C18:1) (EC 2.7.8.8), encoded by pssA.
- H+ + Phosphatidylserine (dioctadec-11-enoyl, n-C18:1) -> CO2 + Phosphatidylethanolamine (dioctadec-11-enoyl, n-C18:1) in the cytosol. Phosphatidylserine decarboxylase (n-C18:1) (EC 4.1.1.65), encoded by psd.
- 2 S-Adenosyl-L-methionine + Phosphatidylethanolamine (dioctadec-11-enoyl, n-C18:1) -> 2 S-Adenosyl-L-homocysteine + Cyclopropane phosphatidylethanolamine (dioctadec-11,12-cyclo-anoyl, n-C18:0 cyclo) + 2 H+ in the cytosol. Cyclopropane fatty acid synthase (Phosphatidylethanolamine, n-C18:0) (EC 2.1.1.79), encoded by cfa.
- Dodecanoyl-ACP (n-C12:0ACP) + Glycerol 3-phosphate -> 1-dodecanoyl-sn-glycerol 3-phosphate + Acyl carrier protein in the cytosol. Glycerol-3-phosphate acyltransferase (C12:0) (EC 2.3.1.15), encoded by acpP and plsB.
- Glycerol 3-phosphate + Myristoyl-ACP (n-C14:0ACP) -> 1-tetradecanoyl-sn-glycerol 3-phosphate + Acyl carrier protein in the cytosol. Glycerol-3-phosphate acyltransferase (C14:0) (EC 2.3.1.15), encoded by acpP and plsB.
- Glycerol 3-phosphate + Cis-tetradec-7-enoyl-[acyl-carrier protein] (n-C14:1) -> 1-tetradec-7-enoyl-sn-glycerol 3-phosphate + Acyl carrier protein in the cytosol. Glycerol-3-phosphate acyltransferase (C14:1) (EC 2.3.1.15), encoded by acpP and plsB.
- Glycerol 3-phosphate + Palmitoyl-ACP (n-C16:0ACP) -> 1-hexadecanoyl-sn-glycerol 3-phosphate + Acyl carrier protein in the cytosol. Glycerol-3-phosphate acyltransferase (C16:0) (EC 2.3.1.15), encoded by acpP and plsB.
- Glycerol 3-phosphate + Cis-hexadec-9-enoyl-[acyl-carrier protein] (n-C16:1) -> 1-hexadec-9-enoyl-sn-glycerol 3-phosphate + Acyl carrier protein in the cytosol. Glycerol-3-phosphate acyltransferase (C16:1) (EC 2.3.1.15), encoded by acpP and plsB.
- Glycerol 3-phosphate + Octadecanoyl-ACP (n-C18:0ACP) -> 1-octadecanoyl-sn-glycerol 3-phosphate + Acyl carrier protein in the cytosol. Glycerol-3-phosphate acyltransferase (C18:0) (EC 2.3.1.15), encoded by acpP and plsB.
- Glycerol 3-phosphate + Cis-octadec-11-enoyl-[acyl-carrier protein] (n-C18:1) -> 1-octadec-11-enoyl-sn-glycerol 3-phosphate + Acyl carrier protein in the cytosol. Glycerol-3-phosphate acyltransferase (C18:1) (EC 2.3.1.15), encoded by acpP and plsB.
- CDP-1,2-ditetradecanoylglycerol + L-Serine -> CMP + H+ + Phosphatidylserine (ditetradecanoyl, n-C14:0) in the cytosol. Phosphatidylserine syntase (n-C14:0), encoded by pssA.
- H+ + Phosphatidylserine (ditetradecanoyl, n-C14:0) -> CO2 + Phosphatidylethanolamine (ditetradecanoyl, n-C14:0) in the cytosol. Phosphatidylserine decarboxylase (n-C14:0), encoded by psd.
- 2-Acyl-sn-glycero-3-phosphoglycerol (n-C12:0) + Phosphatidylglycerol (didodecanoyl, n-C12:0) -> Acyl phosphatidylglycerol (n-C12:0) + Glycerophosphoglycerol in the cytosol. Lysophospholipase L2 (acyltransferase, 2-acyl-glycerophosphoglycerol, n-C12:0), encoded by pldB.
- CDP-1,2-didodecanoylglycerol + L-Serine -> CMP + H+ + Phosphatidylserine (didodecanoyl, n-C12:0) in the cytosol. Phosphatidylserine syntase (n-C12:0) (EC 2.7.8.8), encoded by pssA.
- H+ + Phosphatidylserine (didodecanoyl, n-C12:0) -> CO2 + Phosphatidylethanolamine (didodecanoyl, n-C12:0) in the cytosol. Phosphatidylserine decarboxylase (n-C12:0) (EC 4.1.1.65), encoded by psd.
- Dodecanoly-phosphate (n-C12:0) + H2O -> Dodecanoate (n-C12:0) + 2 H+ + Phosphate in the cytosol. Acylphosphatase (C12:0), encoded by EC042_1054.
- 2-Acyl-sn-glycero-3-phosphoglycerol (n-C12:0) + ATP + Dodecanoate (n-C12:0) -> AMP + Phosphatidylglycerol (didodecanoyl, n-C12:0) + Diphosphate in the cytosol. 2-acyl-glycerophospho-glycerol acyltransferase (n-C12:0), encoded by aas.
- 2-Acyl-sn-glycero-3-phosphoethanolamine (n-C12:0) + ATP + Dodecanoate (n-C12:0) -> AMP + Phosphatidylethanolamine (didodecanoyl, n-C12:0) + Diphosphate in the cytosol. 2-acyl-glycerophospho-ethanolamine acyltransferase (n-C12:0), encoded by aas.
- H+ + Myristoyl-ACP (n-C14:0ACP) + Phosphate -> Acyl carrier protein + Tetradecanoyl-phosphate (n-C14:0) in the cytosol. Acyl-(acyl carrier protein):phosphate acyltransferase (C14:0), encoded by acpP and plsX.
- H2O + Tetradecanoyl-phosphate (n-C14:0) -> 2 H+ + Phosphate + Tetradecanoate (n-C14:0) in the cytosol. Acylphosphatase (C14:0), encoded by EC042_1054.
- 2-Acyl-sn-glycero-3-phosphoglycerol (n-C14:0) + ATP + Tetradecanoate (n-C14:0) -> AMP + Phosphatidylglycerol (ditetradecanoyl, n-C14:0) + Diphosphate in the cytosol. 2-acyl-glycerophospho-glycerol acyltransferase (n-C14:0), encoded by aas.
- 2-Acyl-sn-glycero-3-phosphoethanolamine (n-C14:0) + ATP + Tetradecanoate (n-C14:0) -> AMP + Phosphatidylethanolamine (ditetradecanoyl, n-C14:0) + Diphosphate in the cytosol. 2-acyl-glycerophospho-ethanolamine acyltransferase (n-C14:0), encoded by aas.
- H+ + Phosphate + Cis-tetradec-7-enoyl-[acyl-carrier protein] (n-C14:1) -> Acyl carrier protein + Tetradecanoyl-phosphate (n-C14:1) in the cytosol. Acyl-(acyl carrier protein):phosphate acyltransferase (C14:1), encoded by acpP and plsX.
- H2O + Tetradecanoyl-phosphate (n-C14:1) -> 2 H+ + Phosphate + Tetradecenoate (n-C14:1) in the cytosol. Acylphosphatase (C14:1), encoded by EC042_1054.
- 2-Acyl-sn-glycero-3-phosphoglycerol (n-C14:1) + ATP + Tetradecenoate (n-C14:1) -> AMP + Phosphatidylglycerol (ditetradec-7-enoyl, n-C14:1) + Diphosphate in the cytosol. 2-acyl-glycerophospho-glycerol acyltransferase (n-C14:1), encoded by aas.
- 2-Acyl-sn-glycero-3-phosphoethanolamine (n-C14:1) + ATP + Tetradecenoate (n-C14:1) -> AMP + Phosphatidylethanolamine (ditetradec-7-enoyl, n-C14:1) + Diphosphate in the cytosol. 2-acyl-glycerophospho-ethanolamine acyltransferase (n-C14:1), encoded by aas.
- H+ + Palmitoyl-ACP (n-C16:0ACP) + Phosphate -> Acyl carrier protein + Hexadecanoyl-phosphate (n-C16:0) in the cytosol. Acyl-(acyl carrier protein):phosphate acyltransferase (C16:0), encoded by acpP and plsX.
- H2O + Hexadecanoyl-phosphate (n-C16:0) -> 2 H+ + Hexadecanoate (n-C16:0) + Phosphate in the cytosol. Acylphosphatase (C16:0), encoded by EC042_1054.
- 2-Acyl-sn-glycero-3-phosphoglycerol (n-C16:0) + ATP + Hexadecanoate (n-C16:0) -> AMP + Phosphatidylglycerol (dihexadecanoyl, n-C16:0) + Diphosphate in the cytosol. 2-acyl-glycerophospho-glycerol acyltransferase (n-C16:0), encoded by aas.
- 2-Acyl-sn-glycero-3-phosphoethanolamine (n-C16:0) + ATP + Hexadecanoate (n-C16:0) -> AMP + Phosphatidylethanolamine (dihexadecanoyl, n-C16:0) + Diphosphate in the cytosol. 2-acyl-glycerophospho-ethanolamine acyltransferase (n-C16:0) (EC 2.3.1.40), encoded by aas.
- H+ + Cis-hexadec-9-enoyl-[acyl-carrier protein] (n-C16:1) + Phosphate -> Acyl carrier protein + Hexadecanoyl-phosphate (n-C16:1) in the cytosol. Acyl-(acyl carrier protein):phosphate acyltransferase (C16:1), encoded by acpP and plsX.
- H2O + Hexadecanoyl-phosphate (n-C16:1) -> 2 H+ + Hexadecenoate (n-C16:1) + Phosphate in the cytosol. Acylphosphatase (C16:1), encoded by EC042_1054.
- 2-Acyl-sn-glycero-3-phosphoglycerol (n-C16:1) + ATP + Hexadecenoate (n-C16:1) -> AMP + Phosphatidylglycerol (dihexadec-9-enoyl, n-C16:1) + Diphosphate in the cytosol. 2-acyl-glycerophospho-glycerol acyltransferase (n-C16:1), encoded by aas.
- 2-Acyl-sn-glycero-3-phosphoethanolamine (n-C16:1) + ATP + Hexadecenoate (n-C16:1) -> AMP + Phosphatidylethanolamine (dihexadec-9enoyl, n-C16:1) + Diphosphate in the cytosol. 2-acyl-glycerophospho-ethanolamine acyltransferase (n-C16:1), encoded by aas.
- H+ + Octadecanoyl-ACP (n-C18:0ACP) + Phosphate -> Acyl carrier protein + Octadecanoyl-phosphate (n-C18:0) in the cytosol. Acyl-(acyl carrier protein):phosphate acyltransferase (C18:0), encoded by acpP and plsX.
- H2O + Octadecanoyl-phosphate (n-C18:0) -> 2 H+ + Octadecanoate (n-C18:0) + Phosphate in the cytosol. Acylphosphatase (C18:0), encoded by EC042_1054.
- 2-Acyl-sn-glycero-3-phosphoethanolamine (n-C18:0) + ATP + Octadecanoate (n-C18:0) -> AMP + Phosphatidylethanolamine (dioctadecanoyl, n-C18:0) + Diphosphate in the cytosol. 2-acyl-glycerophospho-ethanolamine acyltransferase (n-C18:0) (EC 2.3.1.40), encoded by aas.
- 2-Acyl-sn-glycero-3-phosphoglycerol (n-C18:0) + ATP + Octadecanoate (n-C18:0) -> AMP + Phosphatidylglycerol (dioctadecanoyl, n-C18:0) + Diphosphate in the cytosol. 2-acyl-glycerophospho-glycerol acyltransferase (n-C18:0), encoded by aas.
- H+ + Cis-octadec-11-enoyl-[acyl-carrier protein] (n-C18:1) + Phosphate -> Acyl carrier protein + Octadecanoyl-phosphate (n-C18:1) in the cytosol. Acyl-(acyl carrier protein):phosphate acyltransferase (C18:1), encoded by acpP and plsX.
- H2O + Octadecanoyl-phosphate (n-C18:1) -> 2 H+ + Octadecenoate (n-C18:1) + Phosphate in the cytosol. Acylphosphatase (C18:1), encoded by EC042_1054.
- 2-Acyl-sn-glycero-3-phosphoethanolamine (n-C18:1) + ATP + Octadecenoate (n-C18:1) -> AMP + Phosphatidylethanolamine (dioctadec-11-enoyl, n-C18:1) + Diphosphate in the cytosol. 2-acyl-glycerophospho-ethanolamine acyltransferase (n-C18:1), encoded by aas.